Eicosanoid metabolism
Mus musculus, MitoCarta3.0 (Rath et al. 2021, PMID:33174596)

Parent terms: is a Lipid metabolism

Members (3):
- Mgst3 (microsomal glutathione S-transferase 3): (outer membrane)
- Ptges2 (prostaglandin E synthase 2): (inner membrane)
- Ptgr3 (prostaglandin reductase 3)
